secretome
Organism: Homo sapiens
Source: LOCATE, cls

Members (1111):
- A1BG, A2M, ACACB, ACAN, ACE, ACE2, ACHE, ACP5, ACRV1, ACSL1, ADAM12, ADAM17, ADAM18, ADAM22, ADAM28, ADAM7, ADAM9, ADAMDEC1, ADAMTS1, ADAMTS10, ADAMTS14, ADAMTS16, ADAMTS17, ADAMTS18, ADAMTS2, ADAMTS20, ADAMTS3, ADAMTS5, ADAMTS7, ADAMTS8, ADAMTSL1, ADAMTSL3, ADAMTSL5, ADGRA2, ADGRA3, ADGRE3, ADGRF5, ADIPOQ, ADM2, AEBP1, AFM, AFP, AGA, AGER, AGR3, AGRN, AGT, ALB, ALCAM, ALPI
- AMBN, AMELX, AMELY, AMH, AMY1A, AMY1B, AMY1C, AMY2A, AMY2B, ANG, ANGPT2, ANGPTL1, ANGPTL2, ANGPTL3, ANGPTL4, ANGPTL6, ANK1, ANTXR1, ANTXR2, AOAH, AOC1, APOA1, APOA4, APOA5, APOC1, APOC2, APOC3, APOC4, APOD, APOE, APOH, APOL3, APP, ARB2A, ARHGAP33, ARHGAP36, ARHGEF4, ARSA, ARSB, ART3, ARTN, ASAH1, ASAH2, ASPN, ATG5, AVP, AZGP1, AZU1, B2M, B3GALNT2
- B3GALT1, B3GALT4, B3GALT6, B3GLCT, B3GNT7, B4GALNT1, B4GALT4, BACE2, BCAN, BCKDHB, BDNF, BGLAP, BGN, BMP1, BMP2, BMP3, BMP4, BMP5, BMP7, BMP8A, BMP8B, BMPER, BRINP1, BST1, C19orf47, C1QA, C1QB, C1QTNF3, C1QTNF7, C1QTNF9, C1QTNF9B, C1R, C1S, C2, C3, C5, C6, C7, C8B, CA10, CA6, CACNA2D3, CACNA2D4, CADM3, CALCA, CALR, CALR3, CALU, CAMP, CARTPT
- CASQ1, CCDC3, CCDC80, CCK, CCL1, CCL11, CCL13, CCL2, CCL20, CCL21, CCL23, CCL24, CCL25, CCL26, CCL27, CCL5, CCN1, CCN4, CCN5, CD14, CD160, CD200R1, CD4, CD40, CD44, CD59, CD80, CD84, CD8A, CD8B, CDCP1, CDH23, CDH24, CDHR1, CDHR5, CDSN, CEACAM1, CEL, CELA2B, CELA3A, CELA3B, CEMIP, CER1, CES1, CETP, CFB, CFC1, CFC1B, CFD, CFH
- CFI, CFP, CGB7, CHAD, CHGA, CHI3L1, CHI3L2, CHIT1, CILP, CKMT1A, CLCA1, CLCF1, CLEC11A, CLEC3B, CLU, CLUL1, CMA1, CNDP1, CNTFR, CNTN1, CNTN2, CNTN4, COCH, COL10A1, COL11A1, COL11A2, COL14A1, COL15A1, COL16A1, COL18A1, COL19A1, COL1A2, COL21A1, COL24A1, COL26A1, COL27A1, COL2A1, COL4A1, COL4A2, COL4A3, COL4A5, COL4A6, COL5A1, COL5A3, COL6A1, COL6A2, COL6A3, COL8A1, COL9A1, COL9A2
- COL9A3, COLEC10, COLQ, COMP, COX16, CPA3, CPB1, CPB2, CPE, CPM, CPN1, CPN2, CPO, CPVL, CPZ, CREB3L1, CREG1, CRELD1, CRELD2, CRH, CRHR2, CRISP1, CRISPLD2, CRP, CRTAC1, CRTAP, CSF3, CSF3R, CSH1, CSH2, CSHL1, CSN1S1, CSN2, CSN3, CST1, CST11, CST3, CST5, CST6, CST7, CST8, CTBS, CTLA4, CTSB, CTSC, CTSD, CTSE, CTSF, CTSG, CTSH
- CTSK, CTSL, CTSO, CTSS, CTSV, CTSW, CTSZ, CUTA, CXCL1, CXCL10, CXCL11, CXCL12, CXCL13, CXCL14, CXCL2, CXCL3, CXCL5, CXCL6, CXCL8, CXCL9, CYP17A1, CYP1A1, CYP26A1, CYP2A13, CYP2A6, CYP2B6, CYP2C18, CYP2C19, CYP2E1, CYP2F1, CYP46A1, CYP4F11, CYP4F8, CYTL1, DAO, DCC, DCN, DDX17, DEAF1, DEFA1B, DEFA3, DEFA4, DEFA5, DEFA6, DEFB1, DEFB103B, DEFB104A, DEFB105A, DEFB106B, DEFB109B
- DEFB118, DEFB123, DEFB125, DEFB126, DEFB127, DEFB4A, DIO1, DKK3, DKK4, DLK1, DMBT1, DMKN, DMP1, DNAAF5, DNAJB11, DNAJB9, DNASE1, DNASE1L1, DNASE1L2, DNASE1L3, DNASE2, DNASE2B, DPT, DSPP, EBF4, EBI3, ECM1, ECM2, ECSIT, EDDM3A, EDDM3B, EDIL3, EDN1, EDN3, EFEMP1, EFEMP2, EFNA1, EFNA2, EFNA3, EFNA4, EFNA5, EGFL7, EGFL8, EGFR, EMCN, EMID1, EMILIN1, EMILIN2, ENDOU, ENKD1
- ENPP2, ENTPD5, EPDR1, EPHA3, EPHA7, EPPIN, EPX, ERAP1, ERBB3, ERN1, ERO1A, ERO1B, ERP29, ERP44, ESM1, F10, F11, F12, F2, F5, F7, FAAH, FAM20A, FAS, FBLN1, FBLN2, FBLN5, FBN1, FBN3, FCAR, FCGBP, FCN2, FDCSP, FETUB, FGA, FGB, FGF10, FGF17, FGF18, FGF23, FGF3, FGF4, FGF5, FGF8, FGFBP1, FGFBP2, FGFR1, FGFR2, FGFR3, FGFR4
- FGG, FGL1, FKBP10, FKBP14, FKBP2, FKBP9, FLT1, FMOD, FN1, FOLR3, FOXK1, FPGS, FRAS1, FRZB, FSHB, FSHR, FST, FSTL3, FUCA2, FXN, GAA, GABBR1, GAL, GALC, GANAB, GARS1, GAST, GC, GCG, GDE1, GDF10, GDF3, GDF6, GDF9, GDNF, GFRA2, GFRA3, GFRA4, GGH, GH1, GH2, GHRH, GHRL, GLA, GLB1, GLTPD2, GM2A, GML, GNPTG, GNRH1
- GNRH2, GOT2, GPC2, GPC4, GPC5, GPC6, GPX5, GREM1, GREM2, GRIN2B, GRN, GRSF1, GSN, GUCA2A, GUSB, GZMB, GZMH, GZMM, H6PD, HABP2, HAPLN1, HAPLN2, HEXA, HEXB, HFE, HGF, HGFAC, HLA-DQB1, HLA-DQB2, HLA-DRA, HLA-DRB1, HLA-DRB4, HP, HPR, HPSE, HPX, HRC, HSD17B11, HSP90B1, HSPA13, HTN1, HTN3, HTRA1, HYAL1, HYAL2, HYOU1, IAPP, IBSP, ICAM4, IDS
- IDUA, IFI30, IFNA13, IFNA14, IFNA2, IFNA21, IFNA4, IFNA6, IFNAR1, IFNB1, IFNL3, IFNLR1, IGF2, IGFALS, IGFBP1, IGFBP3, IGFBP4, IGFBP5, IGFBP7, IGFBPL1, IGLL1, IHH, IL10, IL11, IL12B, IL13, IL15RA, IL17D, IL17RC, IL18BP, IL19, IL1RN, IL2, IL22RA2, IL27, IL3, IL31RA, IL4, IL4I1, IL4R, IL5RA, IL6, IL6R, IL6ST, IL7, IMPG1, INHA, INHBA, INHBB, INS
- INSL3, INSL4, INSL6, ISLR, ITGA10, ITGA9, ITGB3, ITGBL1, ITIH1, ITIH2, ITIH3, ITIH4, KDM1A, KDM6A, KERA, KIR2DL4, KIRREL2, KISS1, KL, KLK10, KLK12, KLK13, KLK14, KLK15, KLK2, KLK3, KLK6, KLK7, KLK8, KLK9, KLKB1, KNG1, KREMEN2, LALBA, LAMA1, LAMA3, LAMA4, LAMB1, LAMB2, LAMB3, LAMC1, LAMC3, LAT, LBP, LCN2, LCN9, LEAP2, LECT2, LEFTY2, LFNG
- LGMN, LHB, LIF, LILRA4, LILRA5, LIPA, LIPC, LIPF, LIPG, LIPH, LOX, LOXL1, LOXL2, LOXL3, LPAL2, LPL, LPO, LRG1, LRP1, LRP12, LRRN3, LTBP1, LTBP2, LTC4S, LTF, LUM, LY6G5B, LY6G6D, LY86, LY96, LYZ, LYZL4, MAMDC2, MAN2B1, MAN2B2, MANBA, MANF, MASP1, MASP2, MATN1, MATN3, MATN4, MAZ, MBTPS1, MCCC2, MCFD2, MDGA1, MDK, MELTF, MEPE
- MESD, METRN, MFAP2, MFAP4, MFAP5, MFGE8, MGP, MIA, MINPP1, MMP11, MMP12, MMP13, MMP19, MMP2, MMP20, MMP25, MMP26, MMP28, MMP3, MMP7, MMP9, MMRN1, MOG, MOXD1, MPIG6B, MRPL2, MRPL32, MRPL47, MSMB, MSRB3, MTTP, MUC1, MUC2, MUC4, MUC6, MUC7, MYDGF, NAA38, NAAA, NAALADL1, NAGA, NAGLU, NAGPA, NAXE, NBL1, NDP, NDUFA1, NDUFS8, NELL1, NGF
- NGRN, NID1, NID2, NMB, NME3, NMU, NODAL, NOMO1, NOP56, NPC2, NPPB, NPR2, NPTX1, NPTXR, NPY, NRG1, NRP1, NRP2, NRTN, NRXN3, NT5C3A, NTF3, NTM, NTN1, NTN3, NTN4, NTNG2, NUCB1, NUCB2, NUDT9, NUP210, NXPH1, NYX, OBP2A, OGN, OIT3, OLFM1, OLFM3, OMD, OPCML, OPTC, ORM2, OSCAR, OSM, OSMR, OSTN, OTOA, OTOG, OTOR, OTOS
- OVCH1, OXT, P3H2, P3H4, P4HA1, P4HA2, PAEP, PAM, PAPLN, PAPPA, PAPPA2, PATE1, PATL1, PCDHA1, PCDHA10, PCDHA6, PCDHGA11, PCOLCE, PCSK2, PCSK4, PCSK5, PCSK6, PCSK9, PDE7A, PDGFA, PDGFB, PDGFD, PDGFRA, PDGFRL, PDIA2, PDIA4, PDIA5, PDILT, PDZRN4, PEBP4, PENK, PF4, PF4V1, PGS1, PI15, PI3, PILRA, PILRB, PKHD1L1, PLA2G10, PLA2G12A, PLA2G12B, PLA2G1B, PLA2G2A, PLA2G2E
- PLA2G3, PLA2G5, PLA2G7, PLAT, PLAU, PLAUR, PLOD2, PLOD3, PLTP, PMEPA1, PNLIP, PNLIPRP1, PNLIPRP2, PNOC, POFUT2, POGLUT2, POMC, PON1, PON2, PON3, PPBP, PPIB, PPIC, PPT1, PPT2, PPY, PRAP1, PRB1, PRB3, PRB4, PRCP, PRDX4, PRELP, PRG4, PRH2, PROS1, PROZ, PRR4, PRSS12, PRSS16, PRSS21, PRSS23, PRSS27, PRSS33, PRTN3, PSAP, PSG11, PSG5, PSPN, PTGS2
- PTH, PTHLH, PTN, PTPRC, PTPRJ, PTPRK, PTPRO, PTX3, PYCR1, PZP, QPCT, R3HDML, RAB36, RALGAPA1, RBP3, RBP4, RCN1, RCN2, RDH11, RECK, REG1A, REG3A, REG3G, RELN, REN, RETN, RETNLB, RFNG, RGMA, RLN2, RNASE1, RNASE11, RNASE2, RNASE3, RNASE4, RNASE6, RNASE7, RNASET2, RNF13, RS1, RSPO3, RTN4R, RTN4RL1, SAA1, SAA2, SAA4, SCARF1, SCG3, SCG5, SCGB1A1
- SCN1B, SCRG1, SCT, SCUBE1, SDF2L1, SDF4, SEL1L, SEMA3A, SEMA3B, SEMA3C, SEMA3E, SEMA6D, SEMG1, SEMG2, SERPINA1, SERPINA10, SERPINA3, SERPINA5, SERPINC1, SERPIND1, SERPINE1, SERPINF1, SERPINF2, SERPING1, SFRP1, SFRP2, SFRP4, SFTPB, SGCA, SHBG, SHH, SIGLEC6, SIL1, SLAMF1, SLC25A25, SLC27A1, SLIT2, SMOC1, SMOC2, SOSTDC1, SPAG11A, SPAG11B, SPAM1, SPARC, SPARCL1, SPESP1, SPINK1, SPINK2, SPINK4, SPINK5
- SPOCK1, SPOCK2, SPOCK3, SPON2, SPP2, SRGN, SRPX2, SSC4D, SSR2, SST, ST3GAL4, ST8SIA2, STAB1, STATH, STBD1, STC1, STC2, SULF1, SULF2, SUMF1, SUMF2, SVEP1, TAC1, TAFA1, TAFA2, TAOK2, TAPBP, TAS1R1, TBL2, TBX2, TCN1, TCN2, TCTN3, TECTB, TF, TFAM, TFF1, TFF2, TFF3, TFPI2, TG, TGFB1, TGFB2, TGFB3, TGFBI, THBS1, THBS2, THBS3, THBS4, THPO
- THY1, TIMP1, TIMP2, TIMP3, TIMP4, TLL2, TM9SF2, TMPRSS3, TNFAIP6, TNFRSF18, TNFRSF25, TNFRSF6B, TNN, TOP6BL, TOR2A, TOR3A, TPP1, TPSAB1, TPSD1, TPST2, TREH, TRH, TRIO, TSHB, TSPEAR, TTR, TWSG1, TXNDC12, TXNDC5, UCN, UGT2B28, UGT2B4, UMOD, UMODL1, UPK3B, USP24, UXS1, VEGFD, VIP, VKORC1, VMO1, VPREB1, VPREB3, VSIG10, VSTM2A, VTN, VWA1, VWF, WDR5, WFDC1
- WFDC2, WFDC8, WFIKKN1, WNT1, WNT5B, WNT9A, XCL1, XPNPEP2, ZG16, ZNF34, ZP3